HNF1B (HNF1 homeobox B)
Homo sapiens, CollecTRI

Content: signed transcription factor to target gene interactions collected from curated and text-mined resources

Activated targets (22):
- SERPINA6 (serpin family A member 6): ExTRI, GEREDB, NTNU curated; PMID 9089658
- PKHD1 (PKHD1 ciliary IPT domain containing fibrocystin/polyductin): ExTRI, NTNU curated; PMID 15067314, 15647252, 16221171
- INS (insulin): ExTRI, TFactS; PMID 10491332, 17210751
- SLC22A8 (solute carrier family 22 member 8): ExTRI, GEREDB; PMID 16793932
- LHX1 (LIM homeobox 1): ExTRI, NTNU curated; PMID 21281489
- SLC5A1 (solute carrier family 5 member 1): ExTRI, GEREDB, NTNU curated; PMID 18656622
- AKR1C4 (aldo-keto reductase family 1 member C4): ExTRI, SIGNOR; PMID 12220531, 2044952
- ALB (albumin): ExTRI, SIGNOR; PMID 1673926, 9671480
- B3GALT5 (beta-1,3-galactosyltransferase 5): ExTRI, GEREDB; PMID 12855703
- HNF4A (hepatocyte nuclear factor 4 alpha): ExTRI, GEREDB; PMID 10518495, 11585914, 16479257, 8290348
- UMOD (uromodulin): GEREDB, SIGNOR, TRRUST; PMID 18846391
- PDX1 (pancreatic and duodenal homeobox 1): GEREDB; PMID 11731484
- MMP7 (matrix metallopeptidase 7): TFactS; PMID 12851697
- FXYD2 (FXYD domain containing ion transport regulator 2): ExTRI, GEREDB, SIGNOR, TRRUST; PMID 19389850, 24204001
- NNMT (nicotinamide N-methyltransferase): ExTRI, NTNU curated; PMID 15486044
- UGT1A7 (UDP glucuronosyltransferase family 1 member A7): TFactS; PMID 10908299
- SLC22A12 (solute carrier family 22 member 12): ExTRI, GEREDB; PMID 17855651
- KIF12 (kinesin family member 12): GEREDB; PMID 19005009
- EGR2 (early growth response 2): GEREDB; PMID 12835397
- AFP (alpha fetoprotein): SIGNOR; PMID 7549116
- PLAU (plasminogen activator, urokinase): ExTRI, NTNU curated; PMID 9671480
- SLC23A1 (solute carrier family 23 member 1): ExTRI, GEREDB, NTNU curated; PMID 19741195

Repressed targets (2):
- ALDOB (aldolase, fructose-bisphosphate B): ExTRI, GEREDB, NTNU curated; PMID 7843280, 8383844
- GSTA1 (glutathione S-transferase alpha 1): ExTRI, NTNU curated; PMID 17021248

Targets with no sign in the literature, counted as activated by default (41):
- PTH (parathyroid hormone): ExTRI; PMID 23979948
- HP (haptoglobin): ExTRI; PMID 7843280
- ACE2 (angiotensin converting enzyme 2): ExTRI; PMID 16297991, 24100303
- MEP1A (meprin A subunit alpha): ExTRI; PMID 22326557
- MIB1 (MIB E3 ubiquitin protein ligase 1): ExTRI; PMID 22529374
- NEUROG3 (neurogenin 3): ExTRI, NTNU curated; PMID 22820919
- ABCC2 (ATP binding cassette subfamily C member 2): ExTRI; PMID 17210751
- CA2 (carbonic anhydrase 2): ExTRI; PMID 21703267
- KCNK3 (potassium two pore domain channel subfamily K member 3): ExTRI; PMID 18029548
- CYP2E1 (cytochrome P450 family 2 subfamily E member 1): ExTRI; PMID 7710685
- SOX9 (SRY-box transcription factor 9): GEREDB; PMID 17563382
- SI (sucrase-isomaltase): ExTRI, NTNU curated; PMID 8006012
- DPP4 (dipeptidyl peptidase 4): ExTRI, GEREDB; PMID 16297991, 16781669
- HNF1A (HNF1 homeobox A): ExTRI; PMID 1363228, 15001636, 15486044, 16793932
- SOCS3 (suppressor of cytokine signaling 3): ExTRI; PMID 18077349
- MAP3K14 (mitogen-activated protein kinase kinase kinase 14): ExTRI; PMID 19487294
- GJA1 (gap junction protein alpha 1): ExTRI; PMID 24798773
- WNT3A (Wnt family member 3A): ExTRI; PMID 18413347
- ONECUT1 (one cut homeobox 1): GEREDB; PMID 16380477
- ADCY10 (adenylate cyclase 10): ExTRI; PMID 1363228
- IGF1 (insulin like growth factor 1): ExTRI; PMID 17210751
- SHH (sonic hedgehog signaling molecule): ExTRI, GEREDB; PMID 11731484, 11763995
- FOLR1 (folate receptor alpha): HTRI; PMID 12566316
- ABCB6 (ATP binding cassette subfamily B member 6 (LAN blood group)): ExTRI; PMID 9671480
- EGF (epidermal growth factor): ExTRI; PMID 23657850
- SERPINA7 (serpin family A member 7): ExTRI; PMID 9089658
- PROM1 (prominin 1): ExTRI; PMID 21703267
- CFTR (CF transmembrane conductance regulator): ExTRI; PMID 21703267
- KRT18 (keratin 18): ExTRI; PMID 15987600
- FOXA3 (forkhead box A3): ExTRI; PMID 9233809
- SERPINA1 (serpin family A member 1): ExTRI; PMID 10330009, 3263567
- SLC2A2 (solute carrier family 2 member 2): ExTRI; PMID 10748140
- MEP1B (meprin A subunit beta): ExTRI; PMID 22326557
- TTR (transthyretin): ExTRI; PMID 11763995
- HNF1B (HNF1 homeobox B): ExTRI; PMID 15486044, 16793932, 18413347, 19487294, 24040285
- TRIP12 (thyroid hormone receptor interactor 12): ExTRI; PMID 19487294
- IGFBP1 (insulin like growth factor binding protein 1): ExTRI; PMID 7678342
- IL1B (interleukin 1 beta): ExTRI; PMID 17021248
- PAX8 (paired box 8): ExTRI; PMID 21281489
- CDH1 (cadherin 1): ExTRI; PMID 9153225
- AFM (afamin): ExTRI; PMID 20979532
